Relations of Homo sapiens NCAM1 in PhosphoSitePlus, through Pathway Commons

NCAM1 has its phosphorylation controlled by MAPK1 [PMID 28193531].